microRNA: hsa-miR-219b-5p
Species: Homo sapiens
Database: miRTarBase
Content: experimentally tested microRNA to target interactions; genes are those of the organism named

Weak evidence from HITS-CLIP, PMID 19536157 (4):
ATP5MF-PTCD1 SPOUT1 SCAND3 PTCD1

Weak evidence from HITS-CLIP, PMID 23313552 (3):
- RFWD3 (ring finger and WD repeat domain 3)
- ZNF480 (zinc finger protein 480)
- TXNRD1 (thioredoxin reductase 1)

Weak evidence from HITS-CLIP, PMID 23824327 (3):
CRISP1, MAN2A1, PREX2

Weak evidence from HITS-CLIP, PMID 24906430 (1):
MTRNR2L3

Weak evidence from PAR-CLIP, PMID 20371350 (2):
GPRC5C MTRNR2L1

Weak evidence from PAR-CLIP, PMID 21572407 (2):
SYNCRIP, CDKN1B

Weak evidence from PAR-CLIP, PMID 22012620 (2):
BMS1 ICMT

Weak evidence from PAR-CLIP, PMID 22100165 (10):
CANX, CDKN2AIP, CYP4V2, ENAH, GNAI3, H2AJ, HHLA2, MCC, NUCKS1, ZNF562

Weak evidence from PAR-CLIP, PMID 23446348 (3):
DAZAP2, ZNF780A, TVP23A

Weak evidence from PAR-CLIP, PMID 23592263 (2):
- GNAS (GNAS complex locus)
- SPSB1 (splA/ryanodine receptor domain and SOCS box containing 1)

Weak evidence from PAR-CLIP, PMID 24398324 (1):
RPL37A

Weak evidence from PAR-CLIP, PMID 26701625 (4):
GPS1, LTBP4, SLC7A5, ULBP2

Weak evidence from PAR-CLIP, PMID 27292025 (1):
- MTRNR2L10 (MT-RNR2 like 10 (pseudogene))
